Aminolevulinic Acid
Mus musculus, Comparative Toxicogenomics Database, MeSH D000622

Aminolevulinic Acid results in increased expression of mRNA:
- Cyp2a5, Hmox1 (PMID 22859313)

Aminolevulinic Acid results in decreased expression of mRNA:
- Alas1 (PMID 22859313)

Aminolevulinic Acid results in decreased activity of protein:
- Urod (PMID 8937451)

Interactions in context:
- NFE2L2 gene mutant form inhibits the reaction [Aminolevulinic Acid results in increased expression of CYP2A5 mRNA] (PMID 22859313)
- [Aminolevulinic Acid results in decreased activity of FECH protein] which results in increased abundance of Iron (PMID 15078340)
- NFE2L2 gene mutant form promotes the reaction [Aminolevulinic Acid results in increased expression of HMOX1 mRNA] (PMID 22859313)
- Hexachlorobenzene promotes the reaction [Aminolevulinic Acid results in decreased activity of UROD protein] (PMID 8937451)

Effects on cell and tissue processes:
- [Diquat affects carboxylic acid metabolic process] which results in increased abundance of Aminolevulinic Acid, in Kidney (PMID 36851058)
